Pathway figure: What Does Androgen Receptor Signaling Pathway in Sertoli Cells During Normal Spermatogenesis Tell Us?
Paper: What Does Androgen Receptor Signaling Pathway in Sertoli Cells During Normal Spermatogenesis Tell Us?. Jia-Ming Wang, et al. Front Endocrinol (Lausanne). 2022;13:838858. PMC8908322, F1
Text mining of the figure suggests these Homo sapiens genes: AR, TF, EGFR

Caption: Classical and non-classical AR signaling pathways in SCs. The SC shown on the left illustrates the classical signaling pathway, while the SC shown on the right illustrates the non-classical signaling pathway (both classical and non-classical signaling pathways can exist in a single SC; the two pathways are presented in separate cells for simplicity). Between the two neighboring SCs are germ cells (spermatogonia stem cells, spermatogonia, primary spermatocytes, secondary spermatocytes, spermatids and spermatozoa). SCs function as a nurse to take good care of normal spermatogenesis as spermatogonia stem cells develop into spermatozoa in the lumen. Androgen secreted by Leydig cells diffuses through the plasma membrane and binds to the AR complex in the cytoplasm to activate the classical signaling pathway. The AR then detaches from the HSP complex and enters the nucleus to form AR dimers. Dimerized ARs bind to the AREs of their target genes and thereby regulate their transcription. The classical signaling pathway can promote SC maturation, induce SSC differentiation, guarantee spermatocyte meiosis, and ensure BTB integrity. The non-classical signaling pathway begins with translocation of the AR from the cytoplasm to the plasma membrane. There, the AR interacts with Src and causes it to phosphorylate EGFR, and this in turn activates MAPK kinases to regulate targeted gene transcription. The non-classical signaling pathway can regulate processes including BTB integrity, spermatocyte meiosis, Sertoli cell-Spermatid adhesion, spermatid development and sperm release. The three orange ovals in the figure represent the BTB, and the two black lines represent cell–cell adhesion. TF is short for transcription factor. Areas for which controversy exists are not included in the figure but are discussed in the article.
